Model of the glucose sensing network of S
A new diet for yeast to improve biofuel production. Jonathan M Galazka, et al. Bioeng Bugs. 2011 Jul-Aug;2(4):199-202. PMC3225656, F1

Model of the glucose sensing network of S. cerevisiae in the context of a cellodextrin transport pathway. Glucose is sensed by both extracellular and intracellular systems. Extracellular glucose is sensed by the 7-transmembrane protein, Gpr1, as well as the non-transporting transceptors, Snf3 and Rgt2. Intracellular glucose, which can enter through the hexose transport system (Hxt), is sensed by a pathway that involves Hxk2. Signals emanating from Gpr1 and intracellular glucose converge to induce a genome-wide transcriptional response through the Ras/PKA pathway, which includes adenylate cyclase (Cyr1) and protein kinase A (Tpk1, Tpk2, Tpk3). Signals emanating from Snf3 and Rgt2 modulate the expression of various hexose transporters through Std1 and Mth1. A cellodextrin transport pathway would likely bypass Gpr1, Snf3 or Rgt2, but may activate the Ras/PKA pathway following transport and hydrolysis of cellodextrins. This figure is a simplified model adapted from Rolland et al.

Possible Homo sapiens genes, matched automatically to the figure's text: HAND1, NUDT1, TPK1, CAT, GPHA2
